Regulator: ADSS2
Type: protein
Organism: Homo sapiens
Identifier: P30520
Protein name: Adenylosuccinate synthetase isozyme 2

Targets:
- ADSS2 up-regulates Nucleotide_synthesis (phenotype) (indirect). PMID 10496970
- ADSS2 up-regulates the quantity of GDP (small molecule) by chemical modification. PMID 10496970
- ADSS2 up-regulates the quantity of N(6)-(1,2-dicarboxylatoethyl)-AMP(4-) (small molecule) by chemical modification. PMID 10496970
- ADSS2 down-regulates the quantity of IMP (small molecule) by chemical modification. PMID 10496970
- ADSS2 down-regulates the quantity of L-aspartate(1-) (small molecule) by chemical modification. PMID 10496970